CD209 (CD209 molecule)
Signalling relations curated in SPIKE. Organism: Homo sapiens.

- Upstream: SPI1 regulates (effect not stated) CD209 by transcription regulation [Dominguez-Soto 2005, PMID 16051608]